A compound

[Properties]
- Formula: C17H23N3O4
- Exact mass: 333.1689
- Mol weight: 333.38

The compound described above: Primidolol
KEGG compound C11774

[Comment]
- Same as: D02389

[Cross-references]
- CAS: 67227-55-8
- PubChem: 13938
- ChEBI: 8411
- J-GLOBAL: J19.082I
